phomenone
Mus musculus, Comparative Toxicogenomics Database, MeSH C016657

Interactions in context:
- phomenone results in increased expression of and results in increased secretion of CSF2 protein (PMID 28535995)
- phomenone results in increased expression of and results in increased secretion of TGFB1 protein (PMID 28535995)
